HMGB1 (high mobility group box 1) (part 1 of 2)
Homo sapiens, CollecTRI2

Regulator class: transcription cofactor
Content: signed links from curated resources and from text mining of abstracts (ExTRI2); counts in brackets are statements of an increase or a decrease

Activated targets (324):
- ABCB1: ExTRI2 (3 up, 1 down); PMID 24549588, 36310854, 35224793
- ABCB4: ExTRI2 (3 up, 0 down); PMID 28627626, 32417325
- ABCC1: ExTRI2 (2 up, 0 down); PMID 34933679
- ABL2: ExTRI2; PMID 29065965
- ACE2: ExTRI2 (8 up, 0 down); PMID 33313438, 35471628, 8014085, 33624300
- ACSL4: ExTRI2 (2 up, 0 down); PMID 33565572, 36731154
- ACTA1: ExTRI2 (13 up, 0 down); PMID 30536600, 27395056, 33626879, 18929840, 32833553, 28339089, 25388426, 28571757
- ACTA2: ExTRI2 (3 up, 1 down); PMID 27106169, 22841886, 29957254, 29212801
- ACTG2 (actin gamma 2, smooth muscle): ExTRI2; PMID 24970745
- ADAM17: ExTRI2; PMID 30497069
- AGER: ExTRI2 (113 up, 8 down); PMID 28975966, 36039739, 28285361, 21494799, 30954689, 30871870, 27725858, 32580932 and 113 more
- AIF1: ExTRI2; PMID 23991202
- AIM2: ExTRI2 (5 up, 1 down); PMID 31746367, 27774630, 24971542, 32323754
- AKT1: ExTRI2 (17 up, 3 down); PMID 31461437, 27897164, 32636835, 26704922, 26648172, 23042506, 18949384, 35066094 and 14 more
- ALOX5: ExTRI2 (3 up, 0 down); PMID 30954689, 34045591
- AMIGO1 (adhesion molecule with Ig like domain 1): ExTRI2; PMID 35094710
- AMIGO2 (adhesion molecule with Ig like domain 2): ExTRI2 (7 up, 0 down); PMID 27446084, 29718531, 35039535, 28272394, 37323247, 37438979
- ANGPT2: ExTRI2 (3 up, 0 down); PMID 35034872, 24752445, 29930000
- ANXA3 (annexin A3): ExTRI2; PMID 25664043, 35869769
- APEX1: ExTRI2; PMID 31407575
- APOB: ExTRI2; PMID 31909358
- AQP1 (aquaporin 1 (Colton blood group)): ExTRI2 (2 up, 0 down); PMID 30972964
- AQP4: ExTRI2 (15 up, 1 down); PMID 24893328, 29929431, 29178911, 35982135, 24166800, 37587100
- AR: ExTRI2; PMID 36129149
- ARRB1: ExTRI2; PMID 21855149
- ATF4: ExTRI2; PMID 37268944
- ATG13: ExTRI2; PMID 33815277
- ATG5: ExTRI2 (3 up, 2 down); PMID 31870503, 25642769, 30840871, 29551576
- ATG7: ExTRI2 (3 up, 0 down); PMID 31870503, 32469087, 30840871
- AURKA: ExTRI2; PMID 37880798
- BACH1: ExTRI2; PMID 36052438
- BBC3: ExTRI2 (2 up, 0 down); PMID 17951356, 30647411
- BCL2: ExTRI2 (11 up, 9 down); PMID 22432086, 30337736, 18799030, 25561763, 22331597, 26040987, 34440779, 24842215 and 15 more
- BCL2L1: ExTRI2; PMID 24412753
- BECN1: ExTRI2 (9 up, 2 down); PMID 25017566, 34243116, 25664043, 30506984, 21944254, 31870503, 25642769, 33815277 and 4 more
- BGLAP: ExTRI2; PMID 32264027
- BIRC3: ExTRI2 (4 up, 0 down); PMID 16118352, 20419158
- BMP2: ExTRI2 (2 up, 0 down); PMID 23928875
- BOP1: ExTRI2; PMID 34572914
- CASP1 (caspase 1): ExTRI2 (11 up, 0 down); PMID 29643819, 35716284, 22234969, 38218765, 26224068, 32912629, 32191644, 30333099 and 1 more
- CASP3: ExTRI2 (13 up, 7 down); PMID 23591781, 29348880, 33036524, 36895972, 26847839, 23766563, 28352154, 26040768 and 12 more
- CASP8: ExTRI2; PMID 26224068
- CAV1: ExTRI2 (5 up, 0 down); PMID 31284269, 26943325, 30007203, 25339669
- CBR1: ExTRI2 (3 up, 0 down); PMID 26170058
- CCL2: ExTRI2 (26 up, 1 down); PMID 28879051, 31683992, 20231821, 19726280, 24905701, 26961863, 31115587, 22634181 and 11 more
- CCL20: ExTRI2; PMID 24905701
- CCL3: ExTRI2 (4 up, 0 down); PMID 18328501, 24905701, 16697213, 23508573
- CCL3L1: ExTRI2; PMID 24905701
- CCL3L3: ExTRI2; PMID 24905701
- CCL4: ExTRI2 (2 up, 0 down); PMID 24905701, 16697213, 27314424
- CCL4L2: ExTRI2; PMID 24905701
- CCL5: ExTRI2 (5 up, 1 down); PMID 32706028, 33133061, 24905701, 16697213, 29563120, 26293782
- CCL8: ExTRI2; PMID 24905701
- CCN2: ExTRI2 (4 up, 1 down); PMID 28970183, 25924590, 35456925
- CCND1: ExTRI2 (12 up, 2 down); PMID 27725858, 25561763, 22275109, 25168370, 22331597, 36260180, 25080914, 22484401 and 5 more
- CCR1: ExTRI2; PMID 32301050
- CCR5: ExTRI2; PMID 32301050
- CCR7 (C-C motif chemokine receptor 7): ExTRI2 (2 up, 0 down); PMID 17035340
- CD163: ExTRI2 (2 up, 0 down); PMID 36801636, 29956737
- CD274 (CD274 molecule): ExTRI2 (10 up, 0 down); PMID 32477934, 30100261, 35610613, 8827834, 30737234, 31676679, 34488792
- CD34: ExTRI2; PMID 33247959
- CD36: ExTRI2; PMID 20806343
- CD40: ExTRI2 (6 up, 0 down); PMID 24012904, 23228930, 20124731, 15210788, 34164408
- CD44: ExTRI2; PMID 30456802
- CD58: ExTRI2; PMID 15210788
- CD68: ExTRI2; PMID 34209240
- CD79A: ExTRI2; PMID 29795370
- CD80: ExTRI2 (9 up, 1 down); PMID 24012904, 23228930, 30784177, 34177922, 15210788, 29795370, 15944249, 16966386 and 1 more
- CD83: ExTRI2 (4 up, 0 down); PMID 34177922, 15210788, 16966386, 15944249
- CD86: ExTRI2 (9 up, 1 down); PMID 24012904, 23228930, 30784177, 15644117, 16966386, 29795370, 34164408, 15944249 and 1 more
- CDC42: ExTRI2 (3 up, 1 down); PMID 36112883, 30832473
- CDH2 (cadherin 2): ExTRI2; PMID 25805932, 29899164
- CDK2: ExTRI2; PMID 22617774
- CDK4: ExTRI2 (4 up, 0 down); PMID 22275109, 36260180, 21069420
- CEACAM1: ExTRI2; PMID 29065965
- CEBPA: ExTRI2; PMID 23353043
- CFLAR: ExTRI2; PMID 20419158
- CHUK: ExTRI2; PMID 14660645
- CLU: ExTRI2; PMID 26469759
- COL1A1: ExTRI2 (5 up, 1 down); PMID 35414033, 28618656, 32833553, 32428545
- COL2A1: ExTRI2; PMID 30535473
- CRISPLD2: ExTRI2 (2 up, 0 down); PMID 34150000, 26624800
- CRP: ExTRI2 (2 up, 0 down); PMID 17502242
- CSF2: ExTRI2; PMID 18328501
- CSF3: ExTRI2 (2 up, 0 down); PMID 22293600, 37520371
- CTH: ExTRI2 (3 up, 0 down); PMID 32707767, 35012644
- CTNNB1 (catenin beta 1): ExTRI2 (2 up, 0 down); PMID 26254814, 31922219, 33614649
- CTSV: ExTRI2; PMID 26349060
- CXCL1: ExTRI2; PMID 24905701
- CXCL10: ExTRI2 (5 up, 0 down); PMID 37107169, 29048484, 24905701, 23508573
- CXCL11: ExTRI2; PMID 30744691
- CXCL12: ExTRI2 (11 up, 0 down); PMID 36781697, 27049097, 28879051, 25589066, 26202806, 28261206, 32708917, 24687575 and 2 more
- CXCL16: ExTRI2; PMID 30998983
- CXCL2: ExTRI2 (5 up, 0 down); PMID 30721587, 24905701, 33592404, 35838047, 23844129
- CXCL3: ExTRI2 (9 up, 0 down); PMID 25589066, 20565784, 37781526, 29531138, 24905701, 28446773, 23316068, 34418763
- CXCL5: ExTRI2; PMID 37520371
- CXCL6: ExTRI2 (2 up, 0 down); PMID 24905701, 27307558
- CXCL8: ExTRI2 (34 up, 0 down); PMID 27624778, 23268406, 28975966, 18341609, 19369409, 22394598, 25821182, 19726280 and 15 more
- CXCR4: ExTRI2 (17 up, 1 down); PMID 36781697, 25589066, 33072091, 32708917, 31844158, 26046579, 29203538, 17035340 and 9 more
- CXCR6: ExTRI2; PMID 33324614
- CYBB (cytochrome b-245 beta chain): ExTRI2 (2 up, 0 down); PMID 26040511, 35940074
- DDIT3: ExTRI2 (3 up, 0 down); PMID 30041247, 28251435
- DDR1: ExTRI2 (2 up, 0 down); PMID 26847839
- DMD (dystrophin): ExTRI2; PMID 19788386
- DNM1L: ExTRI2; PMID 33807275
- DUOX2 (dual oxidase 2): ExTRI2; PMID 20969478
- EDC3: ExTRI2; PMID 35440550
- EDN1: ExTRI2; PMID 27184952
- EGFR (epidermal growth factor receptor): ExTRI2; PMID 28105126
- EGR1: ExTRI2 (5 up, 0 down); PMID 29065965, 32971090, 19303658, 25495026
- EIF2A: ExTRI2; PMID 28251435
- EIF2AK2: ExTRI2; PMID 32035932
- EIF2AK3 (eukaryotic translation initiation factor 2 alpha kinase 3): ExTRI2 (2 up, 0 down); PMID 28251435
- EIF4EBP1: ExTRI2; PMID 34164408
- ELN: ExTRI2; PMID 29849053
- EMX2 (empty spiracles homeobox 2): ExTRI2; PMID 32708917
- EOMES: ExTRI2; PMID 32708917
- EP300: ExTRI2; PMID 29736733
- EPHB1: ExTRI2; PMID 30338842
- ERN1: ExTRI2; PMID 23911608
- F2: ExTRI2; PMID 19218854
- F3: ExTRI2 (2 up, 0 down); PMID 19652887, 25490770, 36474713, 37666221
- FASN: ExTRI2 (2 up, 0 down); PMID 23407880
- FBXO32: ExTRI2 (3 up, 0 down); PMID 32843684, 34867338
- FEN1: ExTRI2; PMID 19674974
- FGF2: ExTRI2 (3 up, 0 down); PMID 28970183, 36332485, 37406794
- FGL2: ExTRI2; PMID 27077599
- FN1: ExTRI2 (7 up, 1 down); PMID 33626879, 26432865, 26603313, 32428545, 33611840, 29849053
- FOS: ExTRI2; PMID 23991202
- FOXG1: ExTRI2; PMID 32708917
- GABRB3: ExTRI2 (2 up, 0 down); PMID 34103917
- GATA3: ExTRI2; PMID 26623095
- GDNF: ExTRI2 (2 up, 0 down); PMID 30210286
- GFAP: ExTRI2 (6 up, 0 down); PMID 22459482, 29929431, 32116254, 33063497
- GJA1: ExTRI2 (3 up, 0 down); PMID 32761652
- GLB1: ExTRI2 (2 up, 0 down); PMID 1908554, 1847370
- GOT2: ExTRI2; PMID 23425738
- GRB2: ExTRI2 (2 up, 0 down); PMID 28618656
- GSDMD: ExTRI2 (2 up, 0 down); PMID 35716284, 32912629
- GSK3B: ExTRI2 (3 up, 0 down); PMID 34805222, 30832473, 31922219
- HAMP: ExTRI2 (4 up, 0 down); PMID 37907744
- HIF1A: ExTRI2 (23 up, 0 down); PMID 29083089, 25545169, 26648172, 30930461, 33711197, 33247959, 28571757, 24687575 and 3 more
- HK2: ExTRI2; PMID 36893911
- HLA-G: ExTRI2 (2 up, 0 down); PMID 23220408
- HOXA10: ExTRI2; PMID 31595043
- HP: ExTRI2; PMID 11989650
- HPGD: ExTRI2 (3 up, 0 down); PMID 37905483
- HPSE (heparanase): ExTRI2; PMID 27347307
- HS1BP3: ExTRI2; PMID 33099950
- HSPA1B: ExTRI2; PMID 23836405
- HSPA9: ExTRI2 (2 up, 0 down); PMID 29292841
- HSPB1: ExTRI2 (8 up, 0 down); PMID 21691146, 25736854, 21641551, 30643434, 26504030, 28914970
- HTR2A: ExTRI2 (2 up, 0 down); PMID 35605331, 34385058
- ICAM1: ExTRI2 (27 up, 2 down); PMID 28404891, 23911608, 22782142, 29259392, 27077599, 24012904, 23403989, 26482025 and 14 more
- IDO1: ExTRI2 (2 up, 0 down); PMID 29195782, 29366745
- IFNA1: ExTRI2 (2 up, 1 down); PMID 17142771, 26871575, 23630347
- IFNB1: ExTRI2 (3 up, 2 down); PMID 23601685, 37703278, 37131771, 29601597, 31916113
- IFNG: ExTRI2 (11 up, 2 down); PMID 18328501, 28096525, 26623095, 21087077, 34630581, 15607795, 27943400, 22446936 and 3 more
- IKBKB: ExTRI2; PMID 14660645
- IL10: ExTRI2 (12 up, 5 down); PMID 18328501, 28096525, 21642542, 25377911, 27426915, 30728013, 37141670, 34627452 and 7 more
- IL11: ExTRI2 (3 up, 0 down); PMID 19044016, 20803525
- IL13: ExTRI2 (2 up, 0 down); PMID 30258438, 31825792
- IL17A: ExTRI2 (30 up, 2 down); PMID 23319736, 26391982, 30258438, 25111887, 20803525, 26671547, 26623095, 23865790 and 15 more
- IL18: ExTRI2 (14 up, 0 down); PMID 38106822, 35716284, 37691930, 36497194, 27859256, 24780928, 22799333, 31858561 and 1 more
- IL1A: ExTRI2 (2 up, 0 down); PMID 32652583, 26899371, 28677729, 21099216
- IL1B: ExTRI2, CytReg (90 up, 3 down); PMID 18173740, 27363991, 32652583, 38106822, 23206318, 18328501, 33409553, 33615102 and 69 more
- IL1RAP: ExTRI2; PMID 25602579
- IL1RN: ExTRI2; PMID 18328501
- IL2: ExTRI2 (8 up, 0 down); PMID 18707018, 21087077, 18394333, 16966494
- IL23A: ExTRI2 (10 up, 0 down); PMID 22809173, 19109190, 24410759, 27670944, 22821628, 24453427, 33592404, 23677049
- IL2RA: SIGNOR (2 up, 0 down); PMID 7862168
- IL33 (interleukin 33): ExTRI2 (10 up, 1 down); PMID 27318792, 27826297, 26209013, 28879051, 28898270, 30664709, 24574111, 37467690
- IL36A: ExTRI2; PMID 28179433
- IL4: ExTRI2 (4 up, 0 down); PMID 18328501, 30258438, 26623095, 31825792
- IL5: ExTRI2, CytReg (4 up, 0 down); PMID 9047378, 30258438, 26623095, 31825792
- IL6: ExTRI2 (120 up, 4 down); PMID 28845299, 31683992, 30273982, 27415824, 33615102, 34568076, 20848944, 17948903 and 93 more
- IL9: ExTRI2 (2 up, 0 down); PMID 18328501, 32201004
- INS: ExTRI2 (4 up, 1 down); PMID 26845344, 2663849, 24577317, 23303669
- ISYNA1: ExTRI2 (2 up, 1 down); PMID 17548579, 29601597, 28804219
- ITGAM: ExTRI2; PMID 17268551
- ITGAV: ExTRI2 (3 up, 0 down); PMID 27769864
- ITGB2: ExTRI2; PMID 24070090
- JAK2: ExTRI2 (2 up, 0 down); PMID 36377217, 34094941, 15461833, 27754827
- JUN: ExTRI2 (2 up, 0 down); PMID 25726846, 26499944
- KDR: ExTRI2 (3 up, 0 down); PMID 30177842
- KIT: ExTRI2; PMID 29065965
- KLF7: ExTRI2 (3 up, 0 down); PMID 37554278
- KRR1: ExTRI2; PMID 34572914
- LAMP2: ExTRI2; PMID 37768929
- LCN2: ExTRI2; PMID 37240031
- LEP: ExTRI2 (3 up, 0 down); PMID 34360753
- LGALS9: ExTRI2 (2 up, 0 down); PMID 34234778
- LHX6: ExTRI2; PMID 32708917
- LYAR: ExTRI2; PMID 34572914
- MAP1LC3A: ExTRI2 (6 up, 1 down); PMID 30338917, 34243116, 31870503, 21864037, 30840871, 32525084, 27807322
- MAP1LC3B: ExTRI2; PMID 32469087
- MAP2: ExTRI2 (2 up, 0 down); PMID 28871209, 32116254
- MAP2K4: ExTRI2; PMID 26499944
- MAPK1: ExTRI2 (12 up, 0 down); PMID 31461437, 21944254, 20799933, 34092215, 15733057, 20682624, 32340172, 17697615 and 3 more
- MAPK14: ExTRI2 (5 up, 1 down); PMID 30497069, 18715145, 27243975, 17568691
- MAPK8: ExTRI2 (7 up, 0 down); PMID 21944254, 28701229, 27430164, 19571604, 18715145, 26565401
- MCL1: ExTRI2 (3 up, 0 down); PMID 25612780
- MCM10: ExTRI2; PMID 37880798
- MDM2: ExTRI2 (2 up, 1 down); PMID 29421308, 29348880, 11748232
- MIR1295A: ExTRI2; PMID 38028435
- MIR146B: ExTRI2; PMID 32833553
- MIR206: ExTRI2 (3 up, 0 down); PMID 21731608
- MIR221: ExTRI2 (3 up, 0 down); PMID 23023232
- MIR222: ExTRI2 (3 up, 0 down); PMID 23023232
- MIR30C1: ExTRI2 (3 up, 0 down); PMID 30721587
- MMP13: ExTRI2 (7 up, 0 down); PMID 30535473, 27522665, 35726537, 24302816, 20506365, 16052547
- MMP2: ExTRI2 (22 up, 2 down); PMID 29850505, 27522665, 15363197, 21731608, 23042506, 28382092, 24200063, 22331597 and 10 more
- MMP28: ExTRI2; PMID 27415824
- MMP3: ExTRI2 (5 up, 1 down); PMID 27771306, 24302816, 20506365, 31560698, 20799933
- MMP7: ExTRI2 (3 up, 0 down); PMID 25511739, 30721587
- MMP9 (matrix metallopeptidase 9): ExTRI2 (40 up, 6 down); PMID 20671243, 19933377, 27725858, 21731608, 25168370, 28382092, 21953494, 25862459 and 25 more
- MOK: ExTRI2; PMID 28186988, 26393575
- MPO: ExTRI2 (8 up, 0 down); PMID 19649395, 27829992, 24244627, 31746367, 26945830, 24578610, 33333289
- MSMP: ExTRI2; PMID 31813573
- MSN: ExTRI2 (3 up, 0 down); PMID 28587670
- MUC5AC: ExTRI2 (3 up, 1 down); PMID 29286856, 34018452, 31525576
- MUC5B: ExTRI2; PMID 29286856
- MX1: ExTRI2; PMID 30030153
- MYC: ExTRI2 (3 up, 0 down); PMID 32275943, 26499944
- MYD88 (MYD88 innate immune signal transduction adaptor): ExTRI2 (6 up, 0 down); PMID 33744886, 29078091, 27650857, 22710699, 35820449, 34007295, 33053467, 29670828
- MYH11: ExTRI2 (3 up, 0 down); PMID 34732321
- MYOG: ExTRI2; PMID 15143181
- NEAT1: ExTRI2; PMID 33614649
- NES: ExTRI2; PMID 34373986
- NFE2L2: ExTRI2 (6 up, 7 down); PMID 34153664, 30338917, 33565572, 34896108, 23353043, 33741691, 25979658, 38141407 and 1 more
- NLRP3: ExTRI2 (33 up, 0 down); PMID 30853521, 34931753, 35716284, 33409553, 29643819, 26482581, 30618088, 38218765 and 11 more
- NOD2: ExTRI2; PMID 25267975
- NOS2: ExTRI2 (14 up, 1 down); PMID 17260466, 16830108, 17666052, 28382970, 32148958, 17628015, 26253686, 27771306 and 3 more
- NOX1: ExTRI2; PMID 33565572, 35940074
- NPPA (natriuretic peptide A): ExTRI2; PMID 22778498
- PARP1: ExTRI2 (3 up, 1 down); PMID 26040511, 28337869, 25607248
- PCNA: ExTRI2 (11 up, 0 down); PMID 33160389, 22484401, 26799193, 31934170, 22331597, 28337869, 22275109, 24481712 and 1 more
- PDCD1: ExTRI2 (2 up, 0 down); PMID 34488792
- PDE4B: ExTRI2; PMID 28807677
- PGP: ExTRI2 (9 up, 1 down); PMID 36148890, 26485677, 32417325, 34933679, 28445844
- PLG: ExTRI2 (4 up, 0 down); PMID 1909331
- PMAIP1: ExTRI2; PMID 17951356
- POLB: ExTRI2; PMID 28098985
- PPARGC1A: ExTRI2 (2 up, 1 down); PMID 32103987, 35244775, 28370295, 33101708
- PRL: ExTRI2 (4 up, 0 down); PMID 30121651, 31395607
- PSMD10 (proteasome 26S subunit, non-ATPase 10): ExTRI2; PMID 36776524
- PTGES (prostaglandin E synthase): ExTRI2 (3 up, 0 down); PMID 23488692, 16807371
- PTGR1: ExTRI2; PMID 28088550
- PTGS2: ExTRI2 (12 up, 1 down); PMID 23488692, 28382970, 16807371, 26253686, 17666052, 18715145, 33565572, 31105999 and 3 more
- PTK2B: ExTRI2; PMID 30364183
- PTX3: ExTRI2; PMID 22895517
- PXN: ExTRI2; PMID 27769864
- PYCARD: ExTRI2 (5 up, 0 down); PMID 38106822, 29643819, 26224068, 36718586
- RABGEF1: ExTRI2; PMID 27314424
- RAC1: ExTRI2 (6 up, 1 down); PMID 26549372, 31504961, 28677729, 21957148, 22204001, 20682624, 25490770
- RAE1: ExTRI2; PMID 21555390
- RBFOX3: ExTRI2; PMID 32116254
- RELA: ExTRI2 (6 up, 2 down); PMID 22754344, 30728013, 29078091, 24481712, 22038506, 27690015, 35687913, 19800306
- RHOA: ExTRI2 (3 up, 0 down); PMID 27358052, 20007974, 25490770
- RICTOR: ExTRI2; PMID 34916485
- ROCK1: ExTRI2 (2 up, 0 down); PMID 27358052
- RPS6KB1: ExTRI2; PMID 34164408
- SELE: ExTRI2 (6 up, 2 down); PMID 26255015, 23403989, 27077599, 18324679, 12974876, 26482025
- SELP: ExTRI2 (4 up, 0 down); PMID 23911608, 27436061
- SERPINE1 (serpin family E member 1): ExTRI2; PMID 27077599
- SERPINF2: ExTRI2 (2 up, 0 down); PMID 32272967
- SESN2: ExTRI2; PMID 32071292
- SH3RF2: ExTRI2 (2 up, 0 down); PMID 35479959
- SIAH2: ExTRI2; PMID 37268944
- SLC12A2: ExTRI2 (3 up, 0 down); PMID 36815608
